# KLF11 (KLF transcription factor 11)

Organism: Homo sapiens
Source: OmniPath curated transcription factor targets

Targets, with the resources that list them (4):
- INS (insulin): CollecTRI, DoRothEA, DoRothEA-A, ExTRI, HTRI, HTRIdb, TRRUST; PMID 15774581, 17479246, 18199129, 18593768, 19122346, 20060466, 21592955, 22801105
- COL1A2 (collagen type I alpha 2 chain): CollecTRI, DoRothEA, ExTRI, TRRUST; PMID 24069400
- PDX1 (pancreatic and duodenal homeobox 1): CollecTRI, DoRothEA, DoRothEA-A, HTRI, HTRIdb, PAZAR, TRRUST; PMID 19843526
- MAOB (monoamine oxidase B): CollecTRI, DoRothEA, ExTRI, HTRI, HTRIdb; PMID 15024015, 22890201
